# CHD7+NLK+SETDB1
Organism: Homo sapiens
Identifier: complex of Q15047_Q9P2D1_Q9UBE8

Regulation collected from pathway and interaction resources:
FZD2 (Frizzled-2) activates CHD7+NLK+SETDB1 [SIGNOR; PMID 21952300]

Intercellular roles and location: intracellular